Little elongation complex, ELL3 variant
Organism: Homo sapiens
Complex Portal accession: CPX-2714

Regulates the initiation and elongation of RNA polymerase II (Pol II)-transcribed genes encoding small nuclear RNAs (snRNAs). Recruited by Mediator complex (CPX-3227) subunit MED26 (O95402) to regulate transcription termination at replication-dependent histone and snRNA genes and 3′-processing of mRNAs encoding replication-dependent histones and snRNA precursors into mature, non-polyadenylated transcripts.

Gene Ontology: transcription elongation factor complex (GO:0008023); positive regulation of snRNA transcription by RNA polymerase II (GO:1905382)

Components:
1. ICE2 (Little elongation complex subunit 2, UniProt Q659A1)
2. ZC3H8 (Zinc finger CCCH domain-containing protein 8, UniProt Q8N5P1)
3. ELL3 (RNA polymerase II elongation factor ELL3, UniProt Q9HB65)
4. ICE1 (Little elongation complex subunit 1, UniProt Q9Y2F5)

Reactome: R-HSA-6807410
Evidence: biological system reconstruction evidence based on inference from background scientific knowledge used in manual assertion (ECO:0005547)
References: PMID 25575120, PMID 23932780, PMID 32102997